Glycosaminoglycans
Homo sapiens, Comparative Toxicogenomics Database, MeSH D006025

Interactions in context:
- [cobaltiprotoporphyrin results in increased expression of HMOX1 protein] inhibits the reaction [IL1B protein results in increased degradation of Glycosaminoglycans] (PMID 18200630)
- [Gentamicins results in increased expression of and results in increased activity of IDUA protein mutant form] which results in decreased abundance of Glycosaminoglycans (PMID 11159948)
- IL1B protein results in increased degradation of Glycosaminoglycans (PMID 18200630)
- Resveratrol inhibits the reaction [TNF protein results in increased abundance of Glycosaminoglycans] (PMID 23257246)
- TNF protein results in increased abundance of Glycosaminoglycans (PMID 23257246)
